Operon: prfC
Species: Escherichia coli K-12 MG1655
Database: RegulonDB 14.5
Location: 4609414-4611003, forward strand
Promoter sequences: the transcription start is the capital letter

Genes in order:
1. prfC (b4375): peptide chain release factor RF3

Transcription units:
- prfC, from promoter prfCp (sigma70), start -56 from prfC, sequence tggagcagctcctgtgtaaacactgattgcctcccccccgttgatgggtaaaatagccgcAatttttcgttttcaacaagc; repressed by ppGpp, Nac. Strong evidence, PMID 8636994.
